# AguR regulon

Organism: Lactobacillus brevis ATCC 367
Source: RegPrecise 3
Regulator type: Transcription factor
Size: 6 genes in 1 operons
Method: comparative genomics reconstruction; positions are relative to the first gene's start codon

Regulated operons:
Operon ptcA-aguD-aguA1-aguC-aguA2-aguR
  Site: GAATGAAACATGTGTCACCA at -157 (score 5.6)
  ptcA (LVIS_2210): Putrescine carbamoyltransferase (EC 2.1.3.6)
  aguD (LVIS_2209): Agmatine/putrescine antiporter, associated with agmatine catabolism
  aguA1 (LVIS_2208): Agmatine deiminase (EC 3.5.3.12)
  aguC (LVIS_2207): Carbamate kinase (EC 2.7.2.2)
  aguA2 (LVIS_2206): Agmatine deiminase (EC 3.5.3.12)
  aguR (LVIS_2205): Predicted agmatine utilization transcriptional regulator AguR, RpiR family

Biological process: Agmatine utilization
Regulator family: RpiR
Regulator locus tag: LVIS_2205
Regulog: AguR - Lactobacillaceae
